Metabolic pathway analysis of different metabolites in cecum microbial samples
Alterations of intestinal mucosal barrier, cecal microbiota diversity, composition, and metabolites of yellow-feathered broilers under chronic corticosterone-induced stress: a possible mechanism underlying the anti-growth performance and glycolipid metabolism disorder. Fei Li, et al. Microbiol Spectr. 2024 May;12(5). PMC11064513, F8

Metabolic pathway analysis of different metabolites in cecum microbial samples. (a) The most different cecal metabolites in positive-ion mode. (b) Metabolites that differed the most in negative-ion mode
